Translocase of outer mitochondrial membrane complex
Organism: Homo sapiens
Source: HGNC, mainclass

Members (7):
1. TOMM20, TOMM22, TOMM40, TOMM5, TOMM6, TOMM7, TOMM70